Organism: Homo sapiens
Assembly: Heteropentamer

Components:
1. SUPV3L1 (ATP-dependent RNA helicase SUPV3L1, mitochondrial, UniProt Q8IYB8), 2 copies
2. PNPT1 (Polyribonucleotide nucleotidyltransferase 1, mitochondrial, UniProt Q8TCS8), 3 copies

EC: 2.7.7.8, 3.6.4.13
Rhea reactions: RHEA:13065, RHEA:22096
Evidence: physical interaction evidence used in manual assertion (ECO:0000353); intact:EBI-30814059
References: PMID 19509288, PMID 30301808

Complex: Mitochondrial degradosome complex
Complex Portal accession: CPX-2842
Also called: mtEXO complex

Plays an essential role in mitochondrial RNA turnover, degrading structured RNA in an ATP-dependent manner. SUPV3L1 unwind double-stranded RNA, DNA-RNA, or double-stranded DNA, and PNPT1 then promotes 3′-5′ degradation of the RNA molecules. Also counteracts deleterious R loops at specific hybrid-prone regions in the mitochondrial genome.

Gene Ontology: mitochondrial RNA catabolic process (GO:0000957); mitochondrial degradosome (GO:0045025); 3'-5' RNA helicase activity (GO:0034458); mitochondrion (GO:0005739); DNA helicase activity (GO:0003678); double-stranded RNA binding (GO:0003725)